Key mechanisms of neuro-cancer crosstalk in HNC
Cancer neuroscience in head and neck: interactions, modulation, and therapeutic strategies. Hanrui Wang, et al. Mol Cancer. 2025;24(NA). PMC11956203, F4

The key mechanisms of neuro-cancer crosstalk in HNC. In neuro-cancer crosstalk in HNC, cancer cells and neurons can interact with each other through various effector molecules, including neurotransmitters, neuropeptides, neurotrophic factors, extracellular vesicles and chemokines. Among these mechanisms, the roles of MMP, Akt signaling pathway, MEK/ERK signaling pathway and EMT in neuro-cancer crosstalk have been validated many times. (Figure created with BioRender)

Automatic matches of the figure's words to Homo sapiens gene names (unchecked): IL6, GAD1, GLA, GALR2, MMP9, MMP2, ABCG2, MT-CO2, MMP7, CXCR4, JAK2, S100A4, MMP13
